iYS1720: Glyoxylate Metabolism
Organism: Salmonella pan-reactome
4 reactions and 6 genes.

1. Glyoxalate carboligase (GLXCL), EC 4.1.1.47
   2 Glyoxylate + H+ => 2-Hydroxy-3-oxopropanoate + CO2  (cytosol)
   Genes: Gcl

2. Glycerate kinase (GLYCK), EC 2.7.1.31
   ATP + (R)-Glycerate => 3-Phospho-D-glycerate + ADP + H+  (cytosol)
   Genes: None or None or GarK or GlxK

3. Glycolate dehydrogenase (NAD) (GLYCLTDx), EC 1.1.1.79, 1.1.1.26, 1.1.1.29
   Glyoxylate + H+ + NADH => Glycolate + NAD+  (cytosol)
   Genes: YiaE or YcdW

4. Glycolate dehydrogenase (NADP) (GLYCLTDy), EC 1.1.1.79
   Glyoxylate + H+ + NADPH => Glycolate + NADP+  (cytosol)
   Genes: YiaE or YcdW

Genes: Gcl, None, GarK, GlxK, YiaE, YcdW